MNXR135469: 6-phospho-beta-galactosidase

Reaction: alpha-D-galactose 6-phosphate + beta-D-glucose = H2O
Not balanced or not checked.
Compounds:
- alpha-D-galactose 6-phosphate (MNXM1103987; chebi:47944), C6H13O9P, charge 0, SMILES O=P(O)(O)OC[C@H]1O[C@H](O)[C@H](O)[C@@H](O)[C@H]1O
- beta-D-glucose (MNXM1364060; chebi:15903), C6H12O6, charge 0, SMILES OC[C@H]1O[C@@H](O)[C@H](O)[C@@H](O)[C@@H]1O
- H2O (WATER; mnx:WATER), H2O, charge 0, SMILES [H]O[H]
EC numbers: 3.2.1.85 (6-phospho-beta-galactosidase)

The same reaction in each source database:
- ModelSEED rxn07047: H2O = beta-D-Glucose + 6-Phospho-D-galactose
